MNXR207224: reaction in the MetaNetX namespace

Reaction: propanoate (MNXM1094052) [side 1] + (2S)-hydroxybutanoate (MNXM1363881) [side 2] = propanoate (MNXM1094052) [side 2] + (2S)-hydroxybutanoate (MNXM1363881) [side 1]
Mass and charge balanced. Transport between compartments.
Compounds:
- propanoate (MNXM1094052; chebi:17272), C3H5O2, charge -1, SMILES CCC(=O)[O-]
- (2S)-hydroxybutanoate (MNXM1363881; chebi:73709), C4H7O3, charge -1, SMILES CC[C@H](O)C(=O)[O-]

The same reaction in each source database:
- VMH r2089: 2-Hydroxybutyrate [cytosol] + Propionate [extracellular] => 2-Hydroxybutyrate [extracellular] + Propionate [cytosol]
